3-phenylpropionate/cinnamic acid dioxygenase ferredoxin--NAD(+) reductase component (hcaD, b2542, UniProt P77650); also called Digoxigenin system ferredoxin--NAD(+) reductase component

Organism: Escherichia coli K-12 MG1655
EC: 1.18.1.3
General function: Involved in oxidoreductase activity
Specific function: Part of the multicomponent 3-phenylpropionate dioxygenase, that converts 3-phenylpropionic acid (PP) and cinnamic acid (CI) into 3-phenylpropionate-dihydrodiol (PP- dihydrodiol) and cinnamic acid-dihydrodiol (CI-dihydrodiol), respectively

Reactions:
NAD + Hydrogen ion <=> NADH (R05875)
2 Reduced rubredoxin + NAD <=> 2 Oxidized rubredoxin + NADH + Hydrogen ion
4-Chlorobiphenyl + Oxygen + NADH + Hydrogen ion <=> cis-2,3-Dihydro-2,3-dihydroxy-4'-chlorobiphenyl + NAD
4-Chlorobiphenyl + Oxygen + NADPH + Hydrogen ion <=> cis-2,3-Dihydro-2,3-dihydroxy-4'-chlorobiphenyl + NADP
Biphenyl + Oxygen + NADH + Hydrogen ion <=> cis-2,3-Dihydro-2,3-dihydroxybiphenyl + NAD
Biphenyl + Oxygen + NADPH + Hydrogen ion <=> cis-2,3-Dihydro-2,3-dihydroxybiphenyl + NADP
Ethylbenzene + Oxygen + NADH + Hydrogen ion <=> cis-1,2-Dihydro-3-ethylcatechol + NAD
Reduced ferredoxin + NAD => oxidized ferredoxin + NADH

Metabolites:
cis-3-(3-Carboxyethenyl)-3,5-cyclohexadiene-1,2-diol; Cis-3-(3-carboxyethyl)-3,5-cyclohexadiene-1,2-diol; cis-3-(Carboxy-ethyl)-3,5-cyclo-hexadiene-1,2-diol; Hydrocinnamic acid; Hydrogen ion; NAD; NADH; NADP; NADPH; Oxygen; trans-Cinnamic acid

Gene Ontology:
Function: adenyl nucleotide binding; binding; catalytic activity; FAD or FADH2 binding; nucleoside binding; oxidoreductase activity; purine nucleoside binding
Process: metabolic process; oxidation reduction

References:
PMID 9278503, PMID 9603882, PMID 16738553, PMID 9205837